Regulon: GguR regulon
Species: Polaromonas naphthalenivorans CJ2
Database: RegPrecise 3
Biological process: Glucarate utilization; Galactarate utilization; Galacturonate utilization; Glucuronate utilization
Regulator family: GntR/Others
Regulator locus tag: Pnap_1590
Regulog: GguR - Comamonadaceae
Regulator type: Transcription factor
Size: 12 genes in 2 operons
Method: comparative genomics reconstruction; positions are relative to the first gene's start codon

Regulated operons:
- gguR. Site: ACGTTGTCTGATGACTC at -58 (score 4.7). Genes: gguR (Pnap_1590): Predicted D-glucarate or D-galactorate utilization regulator, GntR family.
- udh-uxuL1-uxuP-uxuQ-uxuM-kdgD-garD-kgsD-garL-garR-tctC1. Site: GAGTCATCAGACAACGT at -98 (score 4.7). Genes: udh (Pnap_1591): Uronate dehydrogenase (EC 1.1.1.203); uxuL1 (Pnap_1592): Predicted glucuronolactone/galactarolactone lactonase; uxuP (Pnap_1593): Predicted glucuronate /galacturonate TRAP-type transporter, periplasmic component; uxuQ (Pnap_1594): Predicted glucuronate /galacturonate TRAP-type transporter, small permease component; uxuM (Pnap_1595): Predicted glucuronate /galacturonate TRAP-type transporter, large permease component; kdgD (Pnap_1596): 5-dehydro-4-deoxyglucarate dehydratase (EC 4.2.1.41); garD (Pnap_1597): D-galactarate dehydratase (EC 4.2.1.42); kgsD (Pnap_1598): Alpha-ketoglutaric semialdehyde dehydrogenase (EC 1.2.1.26); garL (Pnap_1599): 2-dehydro-3-deoxyglucarate aldolase (EC 4.1.2.20); garR (Pnap_1600): 2-hydroxy-3-oxopropionate reductase (EC 1.1.1.60); tctC1 (Pnap_1601): Tripartite tricarboxylate transporter family receptor, putative transporter for uronates.
